Compound: Pinoresinol diglucoside
KEGG compound C22582

[Properties]
Formula: C32H42O16
Exact mass: 682.2473
Mol weight: 682.66

[Classification]
Dietary phytochemicals [br08012.html] > Other phytochemicals

[Cross-references]
CAS: 63902-38-5
PubChem: 497619941
